A lipid-related gene of Rattus norvegicus (LIPID MAPS Proteome Database).

EC Number: 1.1.-.-
Summary: catalyzes the conversion of retinol to retinal in retinoic acid biosynthesis [RGD, Feb 2006]
Function: 3-alpha-hydroxysteroid dehydrogenase that converts 3- alpha-tetrahydroprogesterone (allopregnanolone) to dihydroxyprogesterone and 3-alpha-androstanediol to dihydroxyprogesterone. May play a role in the biosynthesis of retinoic acid from retinaldehyde, but seems to have low activity with retinoids. Can utilize both NADH and NADPH (By similarity)
Similarity: Belongs to the short-chain dehydrogenases/reductases (SDR) family
Subcellular Location: Cytoplasm . Microsome membrane {ECO:0000250}. Endoplasmic reticulum membrane . Note=Associated with microsomal membranes
Subunit: Homotetramer
Tissue Specificity: Highly expressed in epithelium of estrus uterus
KEGG pathways: Metabolic pathways; Retinol metabolism
GO function: alcohol dehydrogenase (NAD) activity (ISS); retinol dehydrogenase activity (ISS); testosterone dehydrogenase (NAD+) activity (ISS)
GO process: 9-cis-retinoic acid biosynthetic process (ISS); androgen metabolic process (IEA); progesterone metabolic process (IEA); retinoic acid biosynthetic process (IEP); retinoic acid metabolic process (NAS)
GO component: integral component of endoplasmic reticulum membrane (ISS)
Domains: Glucose/ribitol dehydrogenase; NAD(P)-binding domain; Short-chain dehydrogenase/reductase SDR

Together, these records describe Dhrs9, dehydrogenase/reductase (SDR family) member 9 (Rattus norvegicus).